MNXR164432: plant 4,4-dimethylsterol C-4alpha-methyl-monooxygenase

Reaction: 4alpha-carboxy-4beta,14alpha-dimethyl-9beta,19-cyclo-5alpha-ergost-24(24(1))-en-3beta-ol (MNXM10245) + 6 an oxidized b-type cytochrome (MNXM726594) + 4 H2O (WATER) = 24-methylenecycloartanol (MNXM1108276) + 6 a reduced b-type cytochrome (MNXM726611) + 3 O2 (MNXM735438)
Not balanced or not checked.
Compounds:
- 4alpha-carboxy-4beta,14alpha-dimethyl-9beta,19-cyclo-5alpha-ergost-24(24(1))-en-3beta-ol (MNXM10245; chebi:142916), C31H49O3, charge -1, SMILES C=C(CC[C@@H](C)[C@H]1CC[C@@]2(C)[C@@H]3CC[C@H]4[C@](C)(C(=O)[O-])[C@@H](O)CC[C@@]45C[C@@]35CC[C@]12C)C(C)C
- an oxidized b-type cytochrome (MNXM726594; metacycM:Cytochromes-B-Oxidized), C34H30FeN4O4*, charge -1, SMILES [*][Fe-]123N4C5=CC6=[N+]1C(=CC1=C(C=C)C(C)=C(C=C7C(C)=C(CCC(=O)[O-])C(=[N+]72)C=C4C(CCC(=O)[O-])=C5C)N13)C(C)=C6C=C
- H2O (WATER; mnx:WATER), H2O, charge 0, SMILES [H]O[H]
- 24-methylenecycloartanol (MNXM1108276; chebi:1307), C31H52O, charge 0, SMILES C=C(CC[C@@H](C)[C@H]1CC[C@@]2(C)[C@@H]3CC[C@H]4C(C)(C)[C@@H](O)CC[C@@]45C[C@@]35CC[C@]12C)C(C)C
- a reduced b-type cytochrome (MNXM726611; metacycM:Cytochromes-B-Reduced), C34H30FeN4O4*, charge -2, SMILES [*][Fe-2]123N4C5=CC6=[N+]1C(=CC1=C(C=C)C(C)=C(C=C7C(C)=C(CCC(=O)[O-])C(=[N+]72)C=C4C(CCC(=O)[O-])=C5C)N13)C(C)=C6C=C
- O2 (MNXM735438; chebi:15379), O2, charge 0, SMILES O=O
EC numbers: 1.14.18.10 (plant 4,4-dimethylsterol C-4alpha-methyl-monooxygenase)

The same reaction in each source database:
- MetaCyc RXN-19720: 24-methylenecycloartanol + 6 a ferrocytochrome b5 + 3 dioxygen + 5 H+ => 4alpha-carboxy-4beta,14alpha-dimethyl-9beta,19-cyclo-5alpha-ergost-24(241)-en-3beta-ol + 6 a ferricytochrome b5 + 4 H2O
